Organism: Homo sapiens
Source: PanglaoDB, cell type

Members (26):
- BCL11A, BPGM, CD44, CDH1, CFP, CGA, ENG, EPOR, ETS1, GATA1, GRSF1, GYPA, IGBP1, ITGB1, KIT, KLF1, KMT5A, LMNB1, LMO2, LRP8, PIEZO1, TAL1, TFR2, TFRC, USE1, WRN

Category: Erythroblasts